# Fingolimod (INN)
KEGG drug D10001
Also called: Gilenya (TN)

Properties
Formula: C19H33NO2
Exact mass: 307.2511
Mol weight: 307.47

Efficacy
Immunosuppressant, Sphingosine-1-phosphate receptor agonist

Targets
S1PR1

Pathways of the targets
Sphingolipid signaling pathway (hsa04071)
Neuroactive ligand-receptor interaction (hsa04080)

Metabolism
Enzyme: CYP4F2

Interactions
Drug interaction

Class
Metabolizing enzyme substrate
DG02980  CYP4F2 substrate

Classification
Anatomical Therapeutic Chemical (ATC) classification > L ANTINEOPLASTIC AND IMMUNOMODULATING AGENTS > L04 IMMUNOSUPPRESSANTS > L04A IMMUNOSUPPRESSANTS > L04AE Sphingosine-1-phosphate (S1P) receptor modulators > L04AE01 Fingolimod
Drug groups > Metabolizing enzyme substrate > DG02980  CYP4F2 substrate > DG00741  Fingolimod
Target-based classification of drugs > G Protein-coupled receptors > Rhodopsin family > Sphingolipid > S1PR1
New drug approvals in Europe [br08329.html] > European public assessment reports (EPAR) authorised medicine
Drug metabolizing enzymes and transporters [br08309.html] > Drug metabolizing enzymes

Comment
Sphingosine analog
ATC code: L04AE01
Chemical structure group: DG00741
Product (DG00741): D04187<JP/US> D12549<US>

Cross-references
CAS: 162359-55-9
PubChem: 135626722
ChEBI: 63115
LigandBox: D10001
